Succinic Acid
Caenorhabditis elegans, Comparative Toxicogenomics Database, MeSH D019802

Interactions in context:
- SLC25A27 protein results in increased uptake of Succinic Acid (PMID 21862587)
